# Atoh1 (atonal bHLH transcription factor 1)

Organism: Mus musculus
Source: TRRUST v2
Content: regulatory links found by sentence-based text mining and checked by hand

Activated targets (3):
- Barhl1 (BarH like homeobox 1): PMID 16384683
- Hes6 (hairy and enhancer of split 6): PMID 17826772
- Nr2f6 (nuclear receptor subfamily 2, group F, member 6): PMID 16679559

Targets, direction not stated (1):
- Pou4f3 (POU domain, class 4, transcription factor 3): PMID 19908278
